Complex: High-throughput cluster 80
Organism: Saccharomyces cerevisiae S288C
Source: YHTP2008, clusters from affinity purification and mass spectrometry

Subunits:
- COR1
- QCR2
- QCR7
- RBS1
- YLR132C

Related known complex: Cytochrome bc1 complex (Ubiquinol-cytochrome c reductase complex, complex III)